A KEGG ortholog group

Diseases
- Chromosome 15q13.3 microdeletion syndrome (H01877)

Functional classification
- KEGG Orthology (KO) > Brite Hierarchies > Protein families: genetic information processing > Transcription factors
- Transcription factors > Eukaryotic type > Zinc finger > Cys2His2 SP/KLF family and related proteins

The ortholog described above: krueppel-like factor 9/13/14/16
KEGG ortholog K09208
Symbol: KLF9S, BTEB

Genes in model organisms
- Homo sapiens (human): KLF14, KLF13, KLF9, KLF16
- Mus musculus (house mouse): Klf16, Klf9, Klf13, Klf14
- Rattus norvegicus (rat): Klf9, Klf14, Klf16
- Danio rerio (zebrafish): klf9, klf13, zgc:153115

References
- Suske G et al. Mammalian SP/KLF transcription factors: bring in the family. Genomics 85:551-6 (2005) PMID:15820306
